lorlatinib
Mus musculus, Comparative Toxicogenomics Database, MeSH C000590786

Effects on cell and tissue processes:
- lorlatinib results in increased negative regulation of cell population proliferation, in Cell Line (PMID 26144315)
- lorlatinib results in increased positive regulation of apoptotic process, in Cell Line (PMID 26144315)
